Receptor: Lar
Organism: Drosophila melanogaster
Protein name: Tyrosine-protein phosphatase Lar

Ligands in cell-cell communication lists:
BthD (Selenoprotein BthD): listed by FlyPhoneDB2; other; low rank; prediction
CG18641: listed by FlyPhoneDB2; other; low rank; prediction
CadN2 (Putative neural-cadherin 2): listed by FlyPhoneDB2; other; moderate rank; prediction
Lar (Tyrosine-protein phosphatase Lar): listed by FlyPhoneDB2; other; high rank; annotation
Sdc (Syndecan): listed by FlyPhoneDB2; other; high rank; annotation
dlp: listed by FlyPhoneDB2; other; high rank; annotation